EC 3.5.1.11: penicillin amidase (BRENDA) (part 6 of 7)
Reaction: penicillin + H2O = a carboxylate + 6-aminopenicillanate

Miranda, V.; Wilson, L.; Cardenas, C.; Illanes, A. Reactivation of immobilized penicillin G acylase: Influence of cosolvents and catalytic modulators (2011), J. Mol. Catal. B, 68, 77-82.
Organisms: Escherichia coli
Substrates and products: penicillin G + H2O -> phenylacetic acid + 6-aminopenicillanate
Inhibitors (-): 2-thienylacetic acid competitive inhibitor; 6-aminopenicillanic acid non-competitive inhibitor; 7-amino-3-desacetoxycephalosporanic acid non-competitive inhibitor; phenylacetic acid competitive inhibitor
Purification: commercial preparation
Renaturation: partially inactivated immobilized enzyme, by addition of e.g. ethyleneglycol and catalytic modulators (competitive (reduction in reactivation yield) and non-competitive (increase in reactivation yield) inhibitors)
Names used: penicillin G acylase
Organic Solvent Stability: dioxane investigation of inactivation of immobilized enzyme by 70% (v/v) dioxan
Temperature Stability [°C]: 5 stable during the whole working period

Deaguero, A.; Blum, J.; Bommarius, A. Improving the diastereoselectivity of penicillin G acylase for ampicillin synthesis from racemic substrates (2012), Protein Eng. Des. Sel., 25, 135-144.
Organisms: Escherichia coli
Protein: pac (P06875)
Substrates and products: 2-nitro-5-[(phenylacetyl)amino]-benzoic acid + H2O -> 5-amino-2-nitrobenzoic acid + ?; phenylglycine methyl ester + aminopenicillanic acid -> ampicillin + methanol
KM: 0.0005 mM for 2-nitro-5-[(phenylacetyl)amino]-benzoic acid (alphaF146Y mutant protein, pH 7.5, 25°C); 0.026 mM for 2-nitro-5-[(phenylacetyl)amino]-benzoic acid (wild type protein, pH 7.5, 25°C); 0.098 mM for 2-nitro-5-[(phenylacetyl)amino]-benzoic acid (betaF24A mutant protein, pH 7.5, 25°C); 0.116 mM for 2-nitro-5-[(phenylacetyl)amino]-benzoic acid (alphaF146A mutant protein, pH 7.5, 25°C); 0.272 mM for 2-nitro-5-[(phenylacetyl)amino]-benzoic acid (alphaF146Q mutant protein, pH 7.5, 25°C); 0.386 mM for 2-nitro-5-[(phenylacetyl)amino]-benzoic acid (alphaF146R mutant protein, pH 7.5, 25°C); 0.551 mM for 2-nitro-5-[(phenylacetyl)amino]-benzoic acid (betaF24S mutant protein, pH 7.5, 25°C); 0.797 mM for 2-nitro-5-[(phenylacetyl)amino]-benzoic acid (betaF24P mutant protein, pH 7.5, 25°C)
Specific activity: 0.049 µmol/min/mg (substrate 2-nitro-5-[(phenylacetyl)amino]-benzoic acid, alphaF146Q mutant protein, pH 7.5, 25°C); 0.053 µmol/min/mg (substrate 2-nitro-5-[(phenylacetyl)amino]-benzoic acid, alphaF146R mutant protein, pH 7.5, 25°C); 0.073 µmol/min/mg (substrate 2-nitro-5-[(phenylacetyl)amino]-benzoic acid, alphaF146A mutant protein, pH 7.5, 25°C); 0.6 µmol/min/mg (substrate 2-nitro-5-[(phenylacetyl)amino]-benzoic acid, betaF24S mutant protein, pH 7.5, 25°C); 1 µmol/min/mg (substrate 2-nitro-5-[(phenylacetyl)amino]-benzoic acid, betaF24A mutant protein, pH 7.5, 25°C); 1.3 µmol/min/mg (substrate 2-nitro-5-[(phenylacetyl)amino]-benzoic acid, alphaF146Y mutant protein, pH 7.5, 25°C); 2.9 µmol/min/mg (substrate 2-nitro-5-[(phenylacetyl)amino]-benzoic acid, betaF24P mutant protein, pH 7.5, 25°C); 17.3 µmol/min/mg (substrate 2-nitro-5-[(phenylacetyl)amino]-benzoic acid, wild type protein, pH 7.5, 25°C)
Variants: alphaF146A (mutant selective for (S)-ampicillin synthesis); alphaF146Q (mutant selective for (S)-ampicillin synthesis); alphaF146R (mutant selective for (S)-ampicillin synthesis); alphaF146Y (mutant selective for (S)-ampicillin synthesis); betaF24A (mutant selective for (R)-ampicillin synthesis); betaF24C (mutant selective for (R)-ampicillin synthesis); betaF24P (mutant selective for (R)-ampicillin synthesis); betaF24S (mutant selective for (R)-ampicillin synthesis)
Cloning: expressed in Escherichia coli HB101, sequence shows one mutation resulting in a betaVal148Leu substitution in the mature protein as compared with the Swiss-Prot entry P06875 derived from Escherichia coli ATC11105
Purification: periplasmic fraction
Names used: penicillin G acylase

Gong, X.; Su, E.; Wang, P.; Wei, D. Alcaligenes faecalis penicillin G acylase-catalyzed enantioselective acylation of dl-phenylalanine and derivatives in aqueous medium (2011), Tetrahedron Lett., 52, 5398-5402.
Organisms: Alcaligenes faecalis
Substrates and products: 4-chloro-L-phenylalanine + phenylacetamide -> N-[(4-chlorophenyl)acetyl]-L-tyrosine + NH3; 4-fluoro-L-phenylalanine + phenylacetamide -> N-[(4-fluorophenyl)acetyl]-L-tyrosine + NH3; 4-methyl-L-phenylalanine + phenylacetamide -> N-[(4-methylphenyl)acetyl]-L-tyrosine + NH3; 4-nitro-L-phenylalanine + phenylacetamide -> N-[(4-nitrophenyl)acetyl]-L-tyrosine + NH3; L-phenylalanine + (2S)-2-amino-2-phenylethanamide -> N-[(2S)-2-amino-2-phenylacetyl]-L-phenylalanine + NH3; L-phenylalanine + (2S)-2-hydroxy-2-phenylethanamide -> N-[(2S)-2-hydroxy-2-phenylacetyl]-L-phenylalanine + NH3; L-phenylalanine + 2-(4-hydroxyphenyl)acetamide -> N-[(4-hydroxyphenyl)acetyl]-L-phenylalanine + NH3; L-phenylalanine + methyl (2S)-hydroxy(4-hydroxyphenyl)ethanoate -> N-[(2S)-2-hydroxy-2-phenylacetyl]-L-phenylalanine + methanol; L-phenylalanine + methyl (4-hydroxyphenyl)acetate -> N-[(4-hydroxyphenyl)acetyl]-L-phenylalanine + methanol; L-phenylalanine + methyl phenylacetate -> N-phenylacetyl-L-phenylalanine + methanol; L-phenylalanine + N-[(2S)-2-amino-2-phenylacetyl]-L-phenylalanine -> N-[(2S)-2-amino-2-phenylacetyl]-L-phenylalanine + methanol; L-phenylalanine + phenylacetamide -> N-phenylacetyl-L-phenylalanine + NH3; L-tyrosine + phenylacetamide -> N-(phenylacetyl)-L-tyrosine + NH3; penicillin G + H2O -> phenyl acetic acid + 6-aminopenicillanate
pH optimum: 8-10 (nearly 80% activity at pH 11)
Names used: penicillin G acylase

Varshney, N.K.; Kumar, R.S.; Ignatova, Z.; Prabhune, A.; Pundle, A.; Dodson, E.; Suresh, C.G. Crystallization and X-ray structure analysis of a thermostable penicillin G acylase from Alcaligenes faecalis (2012), Acta Crystallogr. Sect. F, 68, 273-277.
Organisms: Alcaligenes faecalis
Protein: pac (O34142)
Natural substrates and products: penicillin G + H2O -> phenylacetate + 6-aminopenicillanate
Substrates and products: penicillin G + H2O -> phenylacetate + 6-aminopenicillanate (penicillin G acylases preferentially hydrolyze penicillin G, i.e. benzylpenicillin)
Function: evolution (the enzyme belongs to the N-terminal nucleophilic hydrolase superfamily. Penicillin acylases are grouped into three classes according to their substrate specificity, penicillin G acylases (PGAs) preferentially hydrolyze penicillin G, i.e. benzylpenicillin); three-dimensional structure, overview
Post-translational modification: proteolytic modification (autocatalytical activation via translocation of the precursor to the periplasmic membrane and processing of the precursor by an autocatalytic intramolecular peptide-bond cleavage. Rate-limiting step in the production of active enzyme is the intramolecular autoproteolytic processing of the precursor molecule, resulting in the removal of a linker peptide)
Subunits: three-dimensional structure, overview
Crystal structure: purified enzyme, hanging drop vapour diffusion method, method optimization, from crystallization solution consisting of 15% w/v PEG 8000, 0.1 M Tris-HCl, pH 7.5, and 0.5% w/v beta-octyl-glucopyranoside solution. The presence of 0.06 ml beta-octyl-glucopyranoside in the well solution leads to orthorhombic crystals, whereas 0.1 ml beta-octyl-glucopyranoside result in tetragonal crystals, X-ray diffraction structure determination and analysis at A resolution at 3.3-3.5 A resolution, molecular replacement method
Cloning: recombinant expression in Escherichia coli strain BL21(DE3)
Purification: recombinant enzyme from Escherichia coli strain BL21(DE3) by a single-step anion-exchange chromatography
Application: synthesis (the enzyme is applied for large scale synthesis of 6-aminopenicillanic acid and 7-amino-3-deacetoxycephalosporanic acid)
Names used: AfPGA; penicillin G acylase

Varshney, N.K.; Ramasamy, S.; Brannigan, J.A.; Wilkinson, A.J.; Suresh, C.G. Cloning, overexpression, crystallization and preliminary X-ray crystallographic analysis of a slow-processing mutant of penicillin G acylase from Kluyvera citrophila (2013), Acta Crystallogr. Sect. F, 69, 925-929.
Organisms: Kluyvera cryocrescens, Kluyvera cryocrescens DMSZ 2660
Protein: pac (P07941) (gene pac) [Kluyvera cryocrescens, Kluyvera cryocrescens DMSZ 2660]
Natural substrates and products: penicillin G + H2O -> phenylacetate + 6-aminopenicillanate [Kluyvera cryocrescens, Kluyvera cryocrescens DMSZ 2660]
Post-translational modification: proteolytic modification (the enzyme is synthesized as a single-chain inactive pro-enzyme, which upon autocatalytic processing becomes an active heterodimer of alpha and beta chains. Cleavage of the Thr289-Ser290 bond leads to the unveiling of the primary amine group of Serbeta1 (Ser290 of the precursor), creating the active centre in mature enzyme) [Kluyvera cryocrescens]
Variants: S290G (site-directed mutagenesis of the internal proteolytic cleavage site of the pro-enzyme) [Kluyvera cryocrescens]
Subunits: heterodimer [Kluyvera cryocrescens]; monomer (1 * 92000, pro-enzyme, SDS-PAGE) [Kluyvera cryocrescens]
Molecular weight: 92000 Da (1 * 92000, pro-enzyme, SDS-PAGE) [Kluyvera cryocrescens]
Crystal structure: purified recombinant enzyme, sitting drop vapour diffusion method, mixing of 300 nl of 45 mg/ml protein solution with 0.1 ml of precipitant solution containing 30% w/v PEG 4000, 50 mM sodium cacodylate pH 5.6, 0.5 M potassium thiocyanate, 3-4 days, mixing of 500 nl of protein and of precipitant solutions each results in crystals that grow in a week under a wide range of pH conditions using 50 mM sodium cacodylate buffer, method optimization, X-ray diffraction structure determination and analysis at 2.5-3.5 A resolution, molecular replacement method [Kluyvera cryocrescens]
Cloning: gene pac, recombinant expression of N-terminally His-tagged wild-type and mutant enzymes in Escherichia coli strain BL21 (DE3) pLysS [Kluyvera cryocrescens]
Purification: recombinant N-terminally His-tagged wild-type and mutant enzymes to homogeneity from Escherichia coli strain BL21 (DE3) pLysS by nickel affinity chromatography and gel filtration [Kluyvera cryocrescens]
Application: synthesis (the enzyme KcPGA is quite resilient to harsh conditions and is easier to immobilize for the industrial hydrolysis of natural penicillins to generate the 6-aminopenicillin nucleus, which is the starting material for semisynthetic antibiotic production) [Kluyvera cryocrescens]
Names used: penicillin G acylase [Kluyvera cryocrescens]; PGA [Kluyvera cryocrescens]

Torres, L.L.; Cantero, A.; del Valle, M.; Marina, A.; Lopez-Gallego, F.; Guisan, J.M.; Berenguer, J.; Hidalgo, A. Engineering the substrate specificity of a thermophilic penicillin acylase from Thermus thermophilus (2013), Appl. Environ. Microbiol., 79, 1555-1562.
Organisms: Thermus thermophilus
Protein: TT_C1972 (Q72G76) (gene pac)
Natural substrates and products: penicillin G + H2O -> phenylacetate + 6-aminopenicillanate; penicillin K + H2O -> octanoic acid + 6-aminopenicillanate
Substrates and products: the acylase shows a marked preference for penicillin K over penicillin G, substrate specificity, overview; penicillin K + H2O -> octanoic acid + 6-aminopenicillanate (preferred substrate for the wild-type enzyme)
KM: kinetics, overview; 0.05 mM for penicillin K (pH 5.5, 65°C, recombinant mutant L24F/I57F); 0.1 mM for penicillin K (pH 5.5, 65°C, recombinant mutants L188F and S189F); 0.12 mM for penicillin K (pH 5.5, 65°C, recombinant mutant L24F); 0.15 mM for penicillin K (pH 5.5, 65°C, recombinant mutant L188F/L24F/I57F); 0.27 mM for penicillin K (pH 5.5, 65°C, recombinant mutant I57F); 0.32 mM for penicillin K (pH 5.5, 65°C, recombinant wild-type enzyme); 13.4 mM for penicillin G (pH 5.5, 65°C, recombinant mutant L24F); 15.5 mM for penicillin G (pH 5.5, 65°C, recombinant mutant L188F); 17.8 mM for penicillin G (pH 5.5, 65°C, recombinant mutant S189F); 36.5 mM for penicillin G (pH 5.5, 65°C, recombinant mutant I57F); 37.6 mM for penicillin G (pH 5.5, 65°C, recombinant mutant L24F/I57F); 43.3 mM for penicillin G (pH 5.5, 65°C, recombinant mutant L188F/S189F); 44.4 mM for penicillin G (pH 5.5, 65°C, recombinant mutant L188F/L24F/I57F); 164 mM for penicillin G (pH 5.5, 65°C, recombinant wild-type enzyme)
kcat: 0.02 s-1 for penicillin G (pH 5.5, 65°C, recombinant mutant L188F/S189F); 0.13 s-1 for penicillin G (pH 5.5, 65°C, recombinant mutant L188F/L24F/I57F); 0.3 s-1 for penicillin G (pH 5.5, 65°C, recombinant mutant L24F/I57F); 0.32 s-1 for penicillin K (pH 5.5, 65°C, recombinant mutant L24F); 0.36 s-1 for penicillin K (pH 5.5, 65°C, recombinant mutant S189F); 0.43 s-1 for penicillin K (pH 5.5, 65°C, recombinant mutant L188F); 0.44 s-1 for penicillin G (pH 5.5, 65°C, recombinant mutant I57F); 0.54 s-1 for penicillin G (pH 5.5, 65°C, recombinant mutant L188F); 0.65 s-1 for penicillin G (pH 5.5, 65°C, recombinant mutant S189F); 0.75 s-1 for penicillin K (pH 5.5, 65°C, recombinant mutant L24F/I57F); 0.85 s-1 for penicillin G (pH 5.5, 65°C, recombinant mutant L24F); 1.43 s-1 for penicillin K (pH 5.5, 65°C, recombinant mutant L188F/L24F/I57F); 1.56 s-1 for penicillin G (pH 5.5, 65°C, recombinant wild-type enzyme); 4.91 s-1 for penicillin K (pH 5.5, 65°C, recombinant mutant I57F); 5.6 s-1 for penicillin K (pH 5.5, 65°C, recombinant wild-type enzyme)
kcat/KM: 0.0005 mM-1 s-1 for penicillin G (pH 5.5, 65°C, recombinant mutant L188F/S189F); 0.003 mM-1 s-1 for penicillin G (pH 5.5, 65°C, recombinant mutant L188F/L24F/I57F); 0.008 mM-1 s-1 for penicillin G (pH 5.5, 65°C, recombinant mutant L24F/I57F); 0.009 mM-1 s-1 for penicillin G (pH 5.5, 65°C, recombinant wild-type enzyme); 0.012 mM-1 s-1 for penicillin G (pH 5.5, 65°C, recombinant mutant I57F); 0.034 mM-1 s-1 for penicillin G (pH 5.5, 65°C, recombinant mutant L188F); 0.036 mM-1 s-1 for penicillin G (pH 5.5, 65°C, recombinant mutant S189F); 0.063 mM-1 s-1 for penicillin G (pH 5.5, 65°C, recombinant mutant L24F); 3.6 mM-1 s-1 for penicillin K (pH 5.5, 65°C, recombinant mutant S189F); 4.2 mM-1 s-1 for penicillin K (pH 5.5, 65°C, recombinant mutant L24F); 4.3 mM-1 s-1 for penicillin K (pH 5.5, 65°C, recombinant mutant L188F); 9.5 mM-1 s-1 for penicillin K (pH 5.5, 65°C, recombinant mutant L188F/L24F/I57F); 15 mM-1 s-1 for penicillin K (pH 5.5, 65°C, recombinant mutant L24F/I57F); 16.1 mM-1 s-1 for penicillin K (pH 5.5, 65°C, recombinant wild-type enzyme); 18.2 mM-1 s-1 for penicillin K (pH 5.5, 65°C, recombinant mutant I57F)
Function: three-dimensional modeling with identification of the catalytic residues and the substrate binding pocket, overview. The substrate binding and active site orientation is predited by docking and molecular homology structure modeling
Variants: I57F (site-directed mutagenesis, the substrate specificity of the mutant shifts from penicillin K to penicillin G, Km for penicillin G is 4.5fold, while the catalytic efficiency remains at wild-type value); L188F (site-directed mutagenesis, the substrate specificity of the mutant shifts from penicillin K to penicillin G, penicillin G binding is 10fold improved compared to the wild-type enzyme); L188R (site-directed mutagenesis, the substrate specificity of the mutant shifts from penicillin K to penicillin G); L188R/S189F (site-directed mutagenesis, the substrate specificity of the mutant shifts from penicillin K to penicillin G); L24F (site-directed mutagenesis, the substrate specificity of the mutant shifts from penicillin K to penicillin G, penicillin G binding is 12fold improved compared to the wild-type enzyme); L24F/I57F (site-directed mutagenesis, the substrate specificity of the mutant shifts from penicillin K to penicillin G); L24F/I57F/L188F (site-directed mutagenesis, the substrate specificity of the mutant shifts from penicillin K to penicillin G); L24F/I57F/L188R/S189F (site-directed mutagenesis, inactive mutant); substrate specificity change through engineering: generation of a set of enzyme variants containing between one and four amino acid replacements, with altered catalytic properties in the hydrolyses of penicillins K and G. The introduction of a single phenylalanine residue in position alpha188, alpha189, or beta24 improves the Km for penicillin G between 9 and 12fold, and the catalytic efficiency of these variants for penicillin G was improved up to 6.6fold; S189F (site-directed mutagenesis, the substrate specificity of the mutant shifts from penicillin K to penicillin G, penicillin G binding is 9fold improved compared to the wild-type enzyme)
pH optimum: 5.5 (assay at)
Temperature optimum: 65 °C (assay at)
Cloning: gene pac, recombinant expression of His-tagged wild-type and mutant enzymes in Escherichia coli strain BL21(DE3)
Purification: recombinant enzyme from Escherichia coli strain BL21(DE3) by heat shock treatment of 20 min at 65°C, and immobilized metal ion affinity chromatography
Names used: penicillin acylase

Zhang, Q.; Xu, H.; Zhao, J.; Zeng, R. Expression and characterization of a thermostable penicillin G acylase from an environmental metagenomic library (2014), Biotechnol. Lett., 36, 617-625.
Organisms: uncultured bacterium
Protein: D6R1Q1 (PGA gene from a metagenomic library of an Antarctic sample)
Natural substrates and products: penicillin G + H2O -> phenylacetate + 6-aminopenicillanate
Substrates and products: 6-nitro-3-(phenylacetamido)-benzoic acid + H2O -> 3-amino-6-nitrobenzoic acid + phenylacetate; amoxycillin + H2O -> D-4-hydroxyphenylglycine amide + 6-aminopenicillanic acid; ampicillin + H2O -> 6-aminopenicillanic acid + (R)-2-phenylglycine; carbenicillin + H2O -> phenylpropanedioate + 6-aminopenicillate; cephalexin + H2O -> 7-amino-3-methyl-8-oxo-5-thia-1-aza-bicyclo[4.2.0]oct-2-ene-2-carboxylic acid + D-phenylglycine; cephaloridine + H2O -> thiophen-2-ylacetic acid + (6R,7R)-7-amino-8-oxo-3-(pyridinium-1-yl-methyl)-5-thia-1-azabicyclo[4.2.0]oct-2-ene-2-carboxylic acid; cephalothin + H2O -> thiophen-2-ylacetic acid + (6R,7R)-3-acetoxymethyl-7-amino-8-oxo-5-thia-1-azabicyclo[4.2.0]oct-2-ene-2-carboxylic acid; penicillin V + H2O -> phenoxyacetate + 6-aminopenicillinate
Metals and ions: K+ (activates 87.8% at 1 mM); Mg2+ (activates 46.0% at 1 mM)
Inhibitors (-): Ca2+ (inhibits 15.1% at 1 mM); Cu2+ (inhibits 61.7% at 1 mM); dimethylformamide (inhibits 10.5% at 10% and 33.2% at 40%); EDTA (inhibits 80.4% at 10 mM); Fe3+ (inhibits 96.0% at 1 mM); Mn2+ (inhibits 66.2% at 1 mM); SDS (inhibits 56.0% at 2%); Sr2+ (inhibits 95.4% at 1 mM); Urea (inhibits 95.7% at 8 M, no inhibition at 4 M); Zn2+ (inhibits 12.5% at 1 mM)
KM: 0.0046 mM for penicillin G (pH 7.4, 37°C, recombinant enzyme); 0.0083 mM for 6-nitro-3-(phenylacetamido)-benzoic acid (pH 7.4, 37°C, recombinant enzyme); 0.0156 mM for cephalothin (pH 7.4, 37°C, recombinant enzyme); 0.0164 mM for cephaloridine (pH 7.4, 37°C, recombinant enzyme); 0.0255 mM for cephalexin (pH 7.4, 37°C, recombinant enzyme); 0.0393 mM for Penicillin V (pH 7.4, 37°C, recombinant enzyme); 0.0519 mM for carbenicillin (pH 7.4, 37°C, recombinant enzyme); 0.0944 mM for ampicillin (pH 7.4, 37°C, recombinant enzyme); 0.105 mM for amoxycillin (pH 7.4, 37°C, recombinant enzyme)
kcat: 34.2 s-1 for cephalexin (pH 7.4, 37°C, recombinant enzyme); 48.4 s-1 for Penicillin V (pH 7.4, 37°C, recombinant enzyme); 49.5 s-1 for ampicillin (pH 7.4, 37°C, recombinant enzyme); 56.2 s-1 for amoxycillin (pH 7.4, 37°C, recombinant enzyme); 58.3 s-1 for 6-nitro-3-(phenylacetamido)-benzoic acid (pH 7.4, 37°C, recombinant enzyme); 63.7 s-1 for carbenicillin (pH 7.4, 37°C, recombinant enzyme); 64.2 s-1 for penicillin G (pH 7.4, 37°C, recombinant enzyme); 66.9 s-1 for cephaloridine (pH 7.4, 37°C, recombinant enzyme); 78.3 s-1 for cephalothin (pH 7.4, 37°C, recombinant enzyme)
kcat/KM: 524.4 mM-1 s-1 for ampicillin (pH 7.4, 37°C, recombinant enzyme); 534.2 mM-1 s-1 for amoxycillin (pH 7.4, 37°C, recombinant enzyme); 1227 mM-1 s-1 for carbenicillin (pH 7.4, 37°C, recombinant enzyme); 1232 mM-1 s-1 for Penicillin V (pH 7.4, 37°C, recombinant enzyme); 1341 mM-1 s-1 for cephalexin (pH 7.4, 37°C, recombinant enzyme); 4079 mM-1 s-1 for cephaloridine (pH 7.4, 37°C, recombinant enzyme); 5019 mM-1 s-1 for cephalothin (pH 7.4, 37°C, recombinant enzyme); 7024 mM-1 s-1 for 6-nitro-3-(phenylacetamido)-benzoic acid (pH 7.4, 37°C, recombinant enzyme); 13960 mM-1 s-1 for penicillin G (pH 7.4, 37°C, recombinant enzyme)
Subunits: heterodimer (1 * 26000, alpha-subunit, + 1 * 63000, beta-subunit, recombinant His-tagged enzyme, SDS-PAGE)
Molecular weight: 26000 Da (1 * 26000, alpha-subunit, + 1 * 63000, beta-subunit, recombinant His-tagged enzyme, SDS-PAGE); 63000 Da (1 * 26000, alpha-subunit, + 1 * 63000, beta-subunit, recombinant His-tagged enzyme, SDS-PAGE); 88000 Da (recombinant His-tagged enzyme, gel filtration)
pH optimum: 8 (recombinant His-tagged enzyme, at 60°C)
pH range: 4-10 (activity range)
Temperature optimum: 60 °C (recombinant His-tagged enzyme, at pH 8.0)
Temperature range: 25-75 °C (activity range)
pH stability: 6-9 (purified recombinant His-tagged enzyme, 30°C, 30 min, over 80% activity within this range)
Thermal stability: 40 °C (purified recombinant His-tagged enzyme, pH 7.4, 70 min, over 90% activity remaining); 50 °C (purified recombinant His-tagged enzyme, pH 7.4, 70 min, over 50% activity remaining); 55 °C (purified recombinant His-tagged enzyme, pH 7.4, 70 min, over 40% activity remaining, t1/2 is 60 min); 60 °C (purified recombinant His-tagged enzyme, pH 7.4, 15 min, inactivation)
Cloning: gene PGA, DNA and amino acid sequence determination and analysis, sequence comparisons and phylogenetic tree, cloning and recombinant expression of His-tagged enzyme in Escherichia coli strain M15
Purification: recombinant His-tagged enzyme from Escherichia coli strain M15 by affinity chromatography and gel filtration
Names used: ACPGA001 PGA; penicillin G acylase; PGA

Orr, V.; Scharer, J.; Moo-Young, M.; Honeyman, C.; Fenner, D.; Crossley, L.; Suen, S.; Chou, C. Integrated development of an effective bioprocess for extracellular production of penicillin G acylase in Escherichia coli and its subsequent one-step purification (2012), J. Biotechnol., 161, 19-26.
Organisms: Escherichia coli, Escherichia coli JE5505
Natural substrates and products: penicillin G + H2O -> phenylacetate + 6-aminopenicillanate [Escherichia coli, Escherichia coli JE5505]
Specific activity: 16.3 µmol/min/mg (purified recombinant enzyme, pH 8.0, 37°C) [Escherichia coli]
Localisation: extracellular [Escherichia coli]
pH optimum: 8 (assay at) [Escherichia coli]
Temperature optimum: 37 °C (assay at) [Escherichia coli]
Cloning: gene pac, overexpression in Escherichia coli strain HB101 and secretion of the enzyme to the culture medium, method optimization, overview [Escherichia coli]
Purification: recombinant extracellular enzyme 3.2fold from Escherichia coli strain HB101 culture supernatant by anion exchange chromatography, single-step purification [Escherichia coli]
Names used: PAC [Escherichia coli]; penicillin G acylase [Escherichia coli]

Moenster, A.; Villain, L.; Scheper, T.; Beutel, S. One-step-purification of penicillin G amidase from cell lysate using ion-exchange membrane adsorbers (2013), J. Membr. Sci., 444, 359-364.
Organisms: Escherichia coli
Natural substrates and products: penicillin G + H2O -> phenylacetate + 6-aminopenicillanate
Substrates and products: 6-nitro-3-(phenylacetamido)-benzoic acid + H2O -> 3-amino-6-nitrobenzoic acid + phenylacetate
Subunits: x * 70000
Molecular weight: 70000 Da (x * 70000)
pH optimum: 7.5 (assay at)
pI: 8.5
Cloning: expresssion of the enzyme in Escherichia coli strain 5KpHM12
Purification: recombinant enzyme from Escherichia coli strain 5KpHM12 culture supernatant by anion and cation exchange chromatographic high-throughput absorption membranes, method development and evaluation, binding dynamics, overview
Names used: Penicillin G amidase; PGA

Torres-Bacete, J.; Hormigo, D.; Torres-Guzman, R.; Arroyo, M.; Castillon, M.; Garcia, J.; Acebal, C.; de la Mata, I. Overexpression of penicillin V acylase from Streptomyces lavendulae and elucidation of its catalytic residues (2015), Appl. Environ. Microbiol., 81, 1225-1233 .
Organisms: Streptomyces lavendulae subsp. lavendulae, Streptomyces lavendulae subsp. lavendulae ATCC 13664
Protein: Q539C0 [Streptomyces lavendulae subsp. lavendulae, Streptomyces lavendulae subsp. lavendulae ATCC 13664]
Substrates and products: aculeacin A + H2O -> ? (recombinant enzyme) [Streptomyces lavendulae subsp. lavendulae]; penicillin dihydroF + H2O -> 6-aminopenicillanic acid + hexanoic acid [Streptomyces lavendulae subsp. lavendulae, Streptomyces lavendulae subsp. lavendulae ATCC 13664]; penicillin F + H2O -> 6-aminopenicillanic acid + (3E)-hex-3-enoic acid [Streptomyces lavendulae subsp. lavendulae, Streptomyces lavendulae subsp. lavendulae ATCC 13664]; penicillin G + H2O -> phenylacetic acid + 6-aminopenicillanic acid [Streptomyces lavendulae subsp. lavendulae, Streptomyces lavendulae subsp. lavendulae ATCC 13664]; penicillin K + H2O -> octanoic acid + 6-aminopenicillanate [Streptomyces lavendulae subsp. lavendulae, Streptomyces lavendulae subsp. lavendulae ATCC 13664]; penicillin V + H2O -> phenoxyacetate + 6-aminopenicillinate [Streptomyces lavendulae subsp. lavendulae, Streptomyces lavendulae subsp. lavendulae ATCC 13664]
Metals and ions: Na+ (activity is slightly enhanced at 0.6 M NaCl, reaches 100% activity at 1 M NaCl, and is gradually inhibited by higher NaCl concentrations, retaining 60% activity at 3 M NaCl) [Streptomyces lavendulae subsp. lavendulae]
Inhibitors (-): Na+ (activity is slightly enhanced at 0.6 M NaCl, reaches 100% activity at 1 M NaCl, and is gradually inhibited by higher NaCl concentrations, retaining 60% activity at 3 M NaCl) [Streptomyces lavendulae subsp. lavendulae]
KM: 0.14 mM for penicillin K (pH 8.0, 40°C recombinant enzyme) [Streptomyces lavendulae subsp. lavendulae]; 0.82 mM for penicillin dihydroF (pH 8.0, 40°C recombinant enzyme) [Streptomyces lavendulae subsp. lavendulae]; 1.39 mM for penicillin F (pH 8.0, 40°C recombinant enzyme) [Streptomyces lavendulae subsp. lavendulae]; 3.68 mM for Penicillin V (pH 8.0, 40°C recombinant enzyme) [Streptomyces lavendulae subsp. lavendulae]; 58.18 mM for penicillin G (pH 8.0, 40°C recombinant enzyme) [Streptomyces lavendulae subsp. lavendulae]
kcat: 3.33 s-1 for penicillin F (pH 8.0, 40°C recombinant enzyme) [Streptomyces lavendulae subsp. lavendulae]; 10.95 s-1 for penicillin G (pH 8.0, 40°C recombinant enzyme) [Streptomyces lavendulae subsp. lavendulae]; 14.75 s-1 for penicillin dihydroF (pH 8.0, 40°C recombinant enzyme) [Streptomyces lavendulae subsp. lavendulae]; 35.58 s-1 for penicillin K (pH 8.0, 40°C recombinant enzyme) [Streptomyces lavendulae subsp. lavendulae]; 77.92 s-1 for Penicillin V (pH 8.0, 40°C recombinant enzyme) [Streptomyces lavendulae subsp. lavendulae]
kcat/KM: 0.18 mM-1 s-1 for penicillin G (pH 8.0, 40°C recombinant enzyme) [Streptomyces lavendulae subsp. lavendulae]; 2.4 mM-1 s-1 for penicillin F (pH 8.0, 40°C recombinant enzyme) [Streptomyces lavendulae subsp. lavendulae]; 17.93 mM-1 s-1 for penicillin dihydroF (pH 8.0, 40°C recombinant enzyme) [Streptomyces lavendulae subsp. lavendulae]; 21.47 mM-1 s-1 for Penicillin V (pH 8.0, 40°C recombinant enzyme) [Streptomyces lavendulae subsp. lavendulae]; 244.11 mM-1 s-1 for penicillin K (pH 8.0, 40°C recombinant enzyme) [Streptomyces lavendulae subsp. lavendulae]
Post-translational modification: proteolytic modification (the gene encodes an inactive precursor protein containing a secretion signal peptide that is activated by two internal autoproteolytic cleavages that release a 25-amino-acid linker peptide and two large domains of 18.79 kDa (alpha-subunit) and 60.09 kDa (beta-subunit)) [Streptomyces lavendulae subsp. lavendulae]
Variants: N272D (mutation at beta-subunit results in a drastic decrease of activity) [Streptomyces lavendulae subsp. lavendulae]; N272V (mutation at beta-subunit results in a drastic decrease of activity) [Streptomyces lavendulae subsp. lavendulae]; S1A (mutation at beta-subunit results in an inactive enzyme) [Streptomyces lavendulae subsp. lavendulae]; S1C (mutation at beta-subunit results in an inactive enzyme) [Streptomyces lavendulae subsp. lavendulae]; S1D (mutation at beta-subunit results in an inactive enzyme) [Streptomyces lavendulae subsp. lavendulae]; S1H (mutation at beta-subunit results in an inactive enzyme) [Streptomyces lavendulae subsp. lavendulae]; S1K (mutation at beta-subunit results in an inactive enzyme) [Streptomyces lavendulae subsp. lavendulae]; V70A (mutation at beta-subunit results in a drastic decrease of activity) [Streptomyces lavendulae subsp. lavendulae]; V70D (mutation at beta-subunit results in a drastic decrease of activity) [Streptomyces lavendulae subsp. lavendulae]
Subunits: heterodimer (1 * 18790 (alpha-subunit) + 1 * 60090 (beta-subunit), MALDI-TOF) [Streptomyces lavendulae subsp. lavendulae]; heterodimer (1 * 21400 (alpha-subunit) + 1 * 59000 (beta-subunit), SDS-PAGE, the beta-subunit loses a fragment of 11000 Da when the enzyme is stored at 4°C , although the enzyme remains active, indicating that the 11000 Da fragment remains attached to the enzyme via noncovalent bonds and that the structure of the enzyme is not affect by the proteolytic effect) [Streptomyces lavendulae subsp. lavendulae]
pH optimum: 9.5-10 (substrate: penicillin V, recombinant enzyme) [Streptomyces lavendulae subsp. lavendulae]
Temperature optimum: 55 °C (substrate: penicillin V, recombinant enzyme) [Streptomyces lavendulae subsp. lavendulae]
pH stability: 7-10.5 (stable between pH 7.0 and 10.5, recombinant enzyme) [Streptomyces lavendulae subsp. lavendulae]
Thermal stability: 45 °C (stable up to 45°C, recombinant enzyme) [Streptomyces lavendulae subsp. lavendulae]; 62 °C (Tm-value of recombinant enzyme) [Streptomyces lavendulae subsp. lavendulae]
Cloning: the heterologous expression of pva in Streptomyces lividans leads to the production of an extracellularly homogeneous heterodimeric enzyme at a 5fold higher concentration than in the original host and in a considerably shorter time [Streptomyces lavendulae subsp. lavendulae]
Names used: penicillin V acylase [Streptomyces lavendulae subsp. lavendulae]

Adediran, S.A.; Pratt, R.F. Penicillin acylase and O-aryloxycarbonyl hydroxamates Two acyl-enzymes, one leading to hydrolysis, the other to inactivation (2017), Arch. Biochem. Biophys., 614, 65-71 .
Organisms: Escherichia coli
Substrates and products: 2-nitro-5-phenylacetamidobenzoic acid + H2O -> phenylacetate + 2-aminobenzoic acid
Inhibitors (-): benzothiophene-2-boronic acid (fast reversible competitive inhibitor)
Ki: 0.0086 mM for benzothiophene-2-boronic acid (pH 7.5, 25°C)
KM: 0.081 mM for 2-nitro-5-phenylacetamidobenzoic acid (pH 7.5, 25°C)
Names used: penicillin acylase

Avinash, V.; Pundle, A.; Ramasamy, S.; Suresh, C. Penicillin acylases revisited Importance beyond their industrial utility (2016), Crit. Rev. Biotechnol., 36, 303-316 .
Organisms: Achromobacter sp., Achromobacter xylosoxidans, Alcaligenes faecalis, Bacillus badius, Bacillus subtilis, Fusarium oxysporum, Lysinibacillus sphaericus, Providencia rettgeri, Escherichia coli, Kluyvera cryocrescens, Priestia megaterium, Rhizobium viscosum
Protein: pac (P06875) [Escherichia coli]; pac (P07941) [Kluyvera cryocrescens]; pac (Q60136) [Priestia megaterium]; pac (P31956) [Rhizobium viscosum]
Substrates and products: 6-nitro-3-(phenylacetamido)-benzoic acid + H2O -> 3-amino-6-nitrobenzoic acid + phenylacetate [Alcaligenes faecalis, Achromobacter sp., Achromobacter xylosoxidans, Providencia rettgeri, Bacillus badius, Escherichia coli, Kluyvera cryocrescens]; ampicillin + H2O -> 6-aminopenicillanic acid + (R)-2-phenylglycine [Bacillus badius]; ampicillin + H2O -> (R)-2-phenylglycine + 6-aminopenicillanic acid [Achromobacter sp.]; cephalexin + H2O -> 7-aminodesacetoxycephalosporanic acid + D-phenylglycine [Achromobacter sp., Bacillus badius]; cephalothin + H2O -> (6R,7R)-3-[(acetyloxy)methyl]-7-amino-8-oxo-5-thia-1-azabicyclo[4.2.0]oct-2-ene-2-carboxylic acid + (thiophen-2-yl)acetic acid [Bacillus badius]; penicillin G + H2O -> 6-aminopenicillanic acid + phenylacetic acid [Alcaligenes faecalis, Achromobacter sp., Achromobacter xylosoxidans, Providencia rettgeri, Bacillus badius, Priestia megaterium, Escherichia coli, Kluyvera cryocrescens, Rhizobium viscosum]; penicillin V + H2O -> phenoxyacetate + 6-aminopenicillinate [Lysinibacillus sphaericus, Fusarium oxysporum]; penicillin V + H2O -> phenoxyacetate + 6-aminopenicillinate (specific for penicillin V) [Bacillus subtilis]
KM: 0.0197 mM for 6-nitro-3-(phenylacetamido)-benzoic acid (pH and temperature not specified in the publication) [Providencia rettgeri]; 0.42 mM for penicillin G (pH and temperature not specified in the publication) [Rhizobium viscosum]; 1.83 mM for penicillin G (pH and temperature not specified in the publication) [Priestia megaterium]
kcat/KM: 3 mM-1 s-1 for Penicillin V (pH and temperature not specified in the publication) [Bacillus subtilis]; 4.1 mM-1 s-1 for Penicillin V (pH and temperature not specified in the publication) [Lysinibacillus sphaericus]; 5.2 mM-1 s-1 for Penicillin V (pH and temperature not specified in the publication) [Fusarium oxysporum]; 21 mM-1 s-1 for ampicillin (pH and temperature not specified in the publication) [Bacillus badius]; 58.2 mM-1 s-1 for cephalexin (pH and temperature not specified in the publication) [Bacillus badius]; 86 mM-1 s-1 for cephalothin (pH and temperature not specified in the publication) [Bacillus badius]; 805 mM-1 s-1 for 6-nitro-3-(phenylacetamido)-benzoic acid (pH and temperature not specified in the publication) [Bacillus badius]; 1025 mM-1 s-1 for penicillin G (pH and temperature not specified in the publication) [Bacillus badius]; 1700 mM-1 s-1 for 6-nitro-3-(phenylacetamido)-benzoic acid (pH and temperature not specified in the publication) [Escherichia coli]; 2500 mM-1 s-1 for 6-nitro-3-(phenylacetamido)-benzoic acid (pH and temperature not specified in the publication) [Kluyvera cryocrescens]; 2600 mM-1 s-1 for 6-nitro-3-(phenylacetamido)-benzoic acid (pH and temperature not specified in the publication) [Achromobacter xylosoxidans]; 3100 mM-1 s-1 for penicillin G (pH and temperature not specified in the publication) [Kluyvera cryocrescens]; 4200 mM-1 s-1 for 6-nitro-3-(phenylacetamido)-benzoic acid (pH and temperature not specified in the publication) [Achromobacter sp.]; 8200 mM-1 s-1 for penicillin G (pH and temperature not specified in the publication) [Achromobacter xylosoxidans]; 10000 mM-1 s-1 for penicillin G (pH and temperature not specified in the publication) [Escherichia coli]; 13000 mM-1 s-1 for penicillin G (pH and temperature not specified in the publication) [Alcaligenes faecalis]; 15000 mM-1 s-1 for penicillin G (pH and temperature not specified in the publication) [Achromobacter sp.]; 21000 mM-1 s-1 for 6-nitro-3-(phenylacetamido)-benzoic acid (pH and temperature not specified in the publication) [Alcaligenes faecalis]
Function: physiological function (possible scavenging of phenylacetyl compounds, cell signalling) [Escherichia coli]
Localisation: cytoplasm [Lysinibacillus sphaericus, Achromobacter sp.]; extracellular [Rhizobium viscosum]; intracellular [Bacillus badius]; periplasm [Achromobacter xylosoxidans, Escherichia coli]
Thermal stability: thermostable enzyme [Alcaligenes faecalis, Achromobacter xylosoxidans]
Names used: penicillin G acylase [Alcaligenes faecalis, Achromobacter sp., Achromobacter xylosoxidans, Providencia rettgeri, Bacillus badius, Priestia megaterium, Escherichia coli, Kluyvera cryocrescens, Rhizobium viscosum]; penicillin V acylase [Bacillus subtilis, Lysinibacillus sphaericus, Fusarium oxysporum]